Organism: Homo sapiens
Source: UniProt family, family

Members (2):
- LCMT1, LCMT2

Category: Methyltransferase superfamily, LCMT